MNXR133022: 2-dehydropantoate 2-reductase

Reaction: alpha-NADP(3-) + (R)-pantoate = alpha-NADPH + 2-dehydropantoate
Not balanced or not checked.
EC numbers: 1.1.1.169 (2-dehydropantoate 2-reductase)

The same reaction in each source database:
- SABIO-RK 6880: 2-Dehydropantoate + alpha-NADPH = (R)-Pantoate + alpha-NADP+
